Text mining of the figure suggests these Homo sapiens genes: MYD88, PDPK1, IRAK4, TRAF6

Caption: Figure 2. BCAP links TLRs to PI3K. TLR ligation initiates a signaling cascade leading to activation of NFκB. Activation of NFκB by TLRs is mediated through recruitment of signaling adaptors, including MyD88. The MyD88-dependent pathway, which is utilized by all TLRs except TLR3, mediates assembly of a ternary complex of IRAK proteins. This complex then engages and activates TRAF6, which ultimately leads to activation of NFκB. In addition to activation of NFκB, MyD88-dependent TLR signaling also leads to activation of PI3K. Activation of PI3K by TLRs critically requires the TIR-domain containing TLR adaptor BCAP. Upon stimulation, tyrosine phosphorylated BCAP recruits the PI3K complex. Activated PI3K then phosphorylates its lipid substrate PtdIns(4,5)P2. Increased concentrations of PtdIns(3,4,5)P3 leads to activation of the serine/threonine kinase Akt by PDPK1. Activation of the PI3K signaling axis represents a major branch of TLR mediated signaling and contributes to a variety of cellular outcomes, including regulation of the inflammatory response, cell proliferation and cell survival.
Paper: Toll-like receptors, signaling adapters and regulation of the pro-inflammatory response by PI3K. Ty Dale Troutman, et al. Cell Cycle. 2012 Oct 1;11(19):3559-3567. PMC3478307, F2
Pathway figure: Toll-like receptors, signaling adapters and regulation of the pro-inflammatory response by PI3K
